Pathway figure: Flux distribution in central metabolism of control 101a (SPT15WT) and mutant 102a (spt15_Ala101Thr) strain without transcriptomic changes
Paper: Role of phosphate limitation and pyruvate decarboxylase in rewiring of the metabolic network for increasing flux towards isoprenoid pathway in a TATA binding protein mutant of Saccharomyces cerevisiae. Manisha Wadhwa, et al. Microb Cell Fact. 2018;17:152. PMC6149198, F1

Caption: Flux distribution in central metabolism of control 101a (SPT15WT) and mutant 102a (spt15_Ala101Thr) strain without transcriptomic changes. Fluxes are simulated with iMM904 model using experimentally determined constraints for S. cerevisiae strain carrying either SPT15WT plasmid (Control 101a strain) or spt15_Ala101Thr plasmid (mutant 102a strain). Fluxes in wild type and mutant are shown in black and red colours. The metabolites showing major changes are underlined. Glyoxylate cycle which is present only in mutant strain is shown in blue colour
